Target: NAALADL1
Organism: Homo sapiens
Identifier: Q9UQQ1
Protein name: Aminopeptidase NAALADL1

Regulation collected from pathway and interaction resources:
- FOXP3 (Forkhead box protein P3) regulates transcription of NAALADL1 [HTRIdb; PMID 20554955]

Intercellular roles and location: adhesion, cell adhesion, cell surface, extracellular, intracellular, plasma membrane, receptor, transmembrane